MNXR111279: reaction in the MetaNetX namespace

Reaction: sulfate (MNXM58) + 2,5-dihydroxybenzoate (MNXM850) = O2 (MNXM735438) + 5-sulfosalicylic acid (MNXM92035)
Not balanced or not checked.
Compounds:
- sulfate (MNXM58; chebi:16189), O4S, charge -2, SMILES O=S(=O)([O-])[O-]
- 2,5-dihydroxybenzoate (MNXM850; chebi:58044), C7H5O4, charge -1, SMILES O=C([O-])C1=C(O)C=CC(O)=C1
- O2 (MNXM735438; chebi:15379), O2, charge 0, SMILES O=O
- 5-sulfosalicylic acid (MNXM92035; chebi:68555), C7H6O6S, charge 0, SMILES O=C(O)C1=C(O)C=CC(S(=O)(=O)O)=C1

The same reaction in each source database:
- KEGG R07686: 5-Sulfosalicylate + Oxygen <=> 2,5-Dihydroxybenzoate + Sulfate
- ModelSEED rxn39850: O2 + H+ + 5-Sulfosalicylate = Sulfate + Gentisate
